Pathway: chitin degradation
Organism: Salmonella agona (strain SL483)

Class: Glycan degradation

Member: Chitooligosaccharide deacetylase, gene chbG (SeAg_B1854), UniProt B5F7H6, EC 3.5.1.105
  N,N'-diacetylchitobiose + H2O = N-acetyl-beta-D-glucosaminyl-(1->4)-D-glucosamine + acetate [RHEA:27469]
  diacetylchitobiose-6'-phosphate + H2O = N'-monoacetylchitobiose-6'-phosphate + acetate [RHEA:35083]
  Cofactors: Mg(2+)
  Location: Cytoplasm
  Function: Involved in the degradation of chitin. ChbG is essential for growth on the acetylated chitooligosaccharides chitobiose and chitotriose but is dispensable for growth on cellobiose and chitosan dimer, the deacetylated form of chitobiose. Deacetylation of chitobiose-6-P and chitotriose-6-P is necessary for both the activation of the chb promoter by the regulatory protein ChbR and the hydrolysis of phosphorylated beta-glucosides by the phospho-beta-glucosidase ChbF. Catalyzes the removal of only one acetyl group from chitobiose-6-P to yield monoacetylchitobiose-6-P, the inducer of ChbR and the substrate of ChbF.
  Evidence for the pathway: by sequence model
